Organism: Salmonella schwarzengrund (strain CVM19633)

Sub-pathway: lipid IV(A) from (3R)-3-hydroxytetradecanoyl-[acyl-carrier-protein] and UDP-N-acetyl-alpha-D-glucosamine
Step 1 of 6: Acyl-[acyl-carrier-protein]--UDP-N-acetylglucosamine O-acyltransferase, gene lpxA (SeSA_A0254), UniProt B4TYE1, EC 2.3.1.129
  a (3R)-hydroxyacyl-[ACP] + UDP-N-acetyl-alpha-D-glucosamine = a UDP-3-O-[(3R)-3-hydroxyacyl]-N-acetyl-alpha-D-glucosamine + holo-[ACP] [RHEA:67812]
  Location: Cytoplasm
  Function: Involved in the biosynthesis of lipid A, a phosphorylated glycolipid that anchors the lipopolysaccharide to the outer membrane of the cell.
  Evidence for the pathway: by sequence model
Step 2 of 6: UDP-3-O-acyl-N-acetylglucosamine deacetylase, gene lpxC (SeSA_A0150), UniProt B4TXI4, EC 3.5.1.108
  a UDP-3-O-[(3R)-3-hydroxyacyl]-N-acetyl-alpha-D-glucosamine + H2O = a UDP-3-O-[(3R)-3-hydroxyacyl]-alpha-D-glucosamine + acetate [RHEA:67816]
  Cofactors: Zn(2+)
  Function: Catalyzes the hydrolysis of UDP-3-O-myristoyl-N-acetylglucosamine to form UDP-3-O-myristoylglucosamine and acetate, the committed step in lipid A biosynthesis.
  Evidence for the pathway: by sequence model
Step 4 of 6: UDP-2,3-diacylglucosamine hydrolase, gene lpxH (SeSA_A0580), UniProt B4TN57, EC 3.6.1.54
  UDP-2-N,3-O-bis[(3R)-3-hydroxytetradecanoyl]-alpha-D-glucosamine + H2O = 2-N,3-O-bis[(3R)-3-hydroxytetradecanoyl]-alpha-D-glucosaminyl 1-phosphate + UMP + 2 H(+) [RHEA:25213]
  Cofactors: Mn(2+)
  Location: Cell inner membrane; Peripheral membrane protein; Cytoplasmic side
  Evidence for the pathway: by sequence model
Step 5 of 6: Lipid-A-disaccharide synthase, gene lpxB (SeSA_A0255), UniProt B4TYE2, EC 2.4.1.182
  2-N,3-O-bis[(3R)-3-hydroxytetradecanoyl]-alpha-D-glucosaminyl 1-phosphate + UDP-2-N,3-O-bis[(3R)-3-hydroxytetradecanoyl]-alpha-D-glucosamine = lipid A disaccharide (E. coli) + UDP + H(+) [RHEA:22668]
  a lipid X + a UDP-2-N,3-O-bis[(3R)-3-hydroxyacyl]-alpha-D-glucosamine = a lipid A disaccharide + UDP + H(+) [RHEA:67828]
  Function: Condensation of UDP-2,3-diacylglucosamine and 2,3-diacylglucosamine-1-phosphate to form lipid A disaccharide, a precursor of lipid A, a phosphorylated glycolipid that anchors the lipopolysaccharide to the outer membrane of the cell.
  Evidence for the pathway: by sequence model
Step 6 of 6: Tetraacyldisaccharide 4'-kinase, gene lpxK (SeSA_A1099), UniProt B4TRU7, EC 2.7.1.130
  a lipid A disaccharide + ATP = a lipid IVA + ADP + H(+) [RHEA:67840]
  Function: Transfers the gamma-phosphate of ATP to the 4'-position of a tetraacyldisaccharide 1-phosphate intermediate (termed DS-1-P) to form tetraacyldisaccharide 1,4'-bis-phosphate (lipid IVA).
  Evidence for the pathway: by sequence model

Pathway: lipid IV(A) biosynthesis (glycolipid biosynthesis) in Salmonella schwarzengrund (strain CVM19633).
